iETEC_1333: Transport, Inner Membrane (part 2 of 2)
Organism: Escherichia coli ETEC H10407
332 reactions and 242 genes.

reaction | equation | compartment | EC | gene rule | PMID
INSt2pp_copy2: Inosine transport in via proton symport (periplasm) | H+ [periplasm] + Inosine [periplasm] ⇌ H+ [cytosol] + Inosine [cytosol] | several | - | ETEC_2518 | -
ISETACabcpp: Isethionate transport via ABC system (periplasm) | ATP [cytosol] + H2O [cytosol] + Isethionic acid [periplasm] → ADP [cytosol] + H+ [cytosol] + Isethionic acid [cytosol] + Phosphate [cytosol] | several | - | (ETEC_0419 and ETEC_0420 and ETEC_0421) or (ETEC_1004 and ETEC_1001 and ETEC_1002) | -
LALADGLUtpp: L-alanyl-D-glutamate transport in via proton symport (periplasm) | L-alanine-D-glutamate [periplasm] + H+ [periplasm] → L-alanine-D-glutamate [cytosol] + H+ [cytosol] | several | - | ETEC_1669 or ETEC_3743 or ETEC_4441 or ETEC_0721 | -
LALALGLUtpp: L-alanyl-L-glutamate transport in via proton symport (periplasm) | L-alanine-L-glutamate [periplasm] + H+ [periplasm] → L-alanine-L-glutamate [cytosol] + H+ [cytosol] | several | - | ETEC_1669 or ETEC_3743 or ETEC_4441 or ETEC_0721 | -
K2L4Aabcpp: KDO(2)-lipid IV A transport via ABC system (periplasm) | ATP [cytosol] + H2O [cytosol] + KDO(2)-lipid IV(A) [cytosol] → ADP [cytosol] + H+ [cytosol] + KDO(2)-lipid IV(A) [periplasm] + Phosphate [cytosol] | several | - | ETEC_0982 | -
LYXt2pp: L-Lyxose transport via proton symport (periplasm) | H+ [periplasm] + L-Lyxose [periplasm] → H+ [cytosol] + L-Lyxose [cytosol] | several | - | ETEC_4177 | -
LEUabcpp: L-leucine transport via ABC system (periplasm) | ATP [cytosol] + H2O [cytosol] + L-Leucine [periplasm] → ADP [cytosol] + H+ [cytosol] + L-Leucine [cytosol] + Phosphate [cytosol] | several | - | (ETEC_3700 and ETEC_3701 and ETEC_3703 and ETEC_3706 and ETEC_3702) or (ETEC_3700 and ETEC_3701 and ETEC_3703 and ETEC_3704 and ETEC_3702) | -
LEUt2rpp: L-leucine reversible transport via proton symport (periplasm) | H+ [periplasm] + L-Leucine [periplasm] ⇌ H+ [cytosol] + L-Leucine [cytosol] | several | - | ETEC_0454 | -
LIPOt2pp: Lipoate transport via proton symport (periplasm) | H+ [periplasm] + Lipoate [periplasm] → H+ [cytosol] + Lipoate [cytosol] | several | - | - | -
MALDt2_2pp: D-Malate transport via proton symport (2 H) (periplasm) | 2 H+ [periplasm] + D-Malate [periplasm] → 2 H+ [cytosol] + D-Malate [cytosol] | several | - | ETEC_3774 | -
MEOHtrpp: Methanol reversible transport via diffusion (periplasm) | Methanol [periplasm] ⇌ Methanol [cytosol] | several | - | none (spontaneous) | -
METDabcpp: D-methionine transport via ABC system (periplasm) | ATP [cytosol] + H2O [cytosol] + D-Methionine [periplasm] → ADP [cytosol] + H+ [cytosol] + D-Methionine [cytosol] + Phosphate [cytosol] | several | - | ETEC_0194 and ETEC_0195 and ETEC_0193 | -
METSOX1abcpp: L-methionine S-oxide transport via ABC system (periplasm) | ATP [cytosol] + H2O [cytosol] + L-Methionine Sulfoxide [periplasm] → ADP [cytosol] + H+ [cytosol] + L-Methionine Sulfoxide [cytosol] + Phosphate [cytosol] | several | - | - | -
METSOX2abcpp: L-methionine R-oxide transport via ABC system (periplasm) | ATP [cytosol] + H2O [cytosol] + L-methionine-R-sulfoxide [periplasm] → ADP [cytosol] + H+ [cytosol] + L-methionine-R-sulfoxide [cytosol] + Phosphate [cytosol] | several | - | - | -
METabcpp: L-methionine transport via ABC system (periplasm) | ATP [cytosol] + H2O [cytosol] + L-Methionine [periplasm] → ADP [cytosol] + H+ [cytosol] + L-Methionine [cytosol] + Phosphate [cytosol] | several | - | ETEC_0194 and ETEC_0195 and ETEC_0193 | -
MALTHXabcpp: Maltohexaose transport via ABC system (periplasm) | ATP [cytosol] + H2O [cytosol] + Maltohexaose [periplasm] → ADP [cytosol] + H+ [cytosol] + Maltohexaose [cytosol] + Phosphate [cytosol] | several | - | ETEC_4289 and ETEC_4288 and ETEC_4287 and ETEC_4290 | -
MALTPTabcpp: Maltopentaose transport via ABC system (periplasm) | ATP [cytosol] + H2O [cytosol] + Maltopentaose [periplasm] → ADP [cytosol] + H+ [cytosol] + Maltopentaose [cytosol] + Phosphate [cytosol] | several | - | ETEC_4289 and ETEC_4288 and ETEC_4287 and ETEC_4290 | -
MALTTRabcpp: Maltotriose transport via ABC system (periplasm) | ATP [cytosol] + H2O [cytosol] + Maltotriose [periplasm] → ADP [cytosol] + H+ [cytosol] + Maltotriose [cytosol] + Phosphate [cytosol] | several | 3.6.3 | ETEC_4289 and ETEC_4288 and ETEC_4287 and ETEC_4290 | -
MNLptspp: Mannitol transport via PEP:Pyr PTS (periplasm) | D-Mannitol [periplasm] + Phosphoenolpyruvate [cytosol] → D-Mannitol 1-phosphate [cytosol] + Pyruvate [cytosol] | several | - | ETEC_3841 and ETEC_2528 and ETEC_2529 | -
MNt2pp: Manganese (Mn+2) transport in via proton symport (periplasm) | H+ [periplasm] + Manganese [periplasm] → H+ [cytosol] + Manganese [cytosol] | several | - | ETEC_2510 | -
MALTTTRabcpp: Maltotetraose transport via ABC system (periplasm) | ATP [cytosol] + H2O [cytosol] + Maltotetraose [periplasm] → ADP [cytosol] + H+ [cytosol] + Maltotetraose [cytosol] + Phosphate [cytosol] | several | 3.6.3 | ETEC_4289 and ETEC_4288 and ETEC_4287 and ETEC_4290 | -
MALTabcpp: Maltose transport via ABC system (periplasm) | ATP [cytosol] + H2O [cytosol] + Maltose [periplasm] → ADP [cytosol] + H+ [cytosol] + Maltose [cytosol] + Phosphate [cytosol] | several | 3.6.3.19 | ETEC_4289 and ETEC_4288 and ETEC_4287 and ETEC_4290 | -
MALTptspp: Maltose transport via PEP:Pyr PTS (periplasm) | Maltose [periplasm] + Phosphoenolpyruvate [cytosol] → Maltose 6'-phosphate [cytosol] + Pyruvate [cytosol] | several | - | ETEC_2530 and ETEC_1655 and ETEC_2528 and ETEC_2529 | -
MSO3abcpp: Methanesulfonate transport via ABC system (periplasm) | ATP [cytosol] + H2O [cytosol] + Methanesulfonate [periplasm] → ADP [cytosol] + H+ [cytosol] + Methanesulfonate [cytosol] + Phosphate [cytosol] | several | - | ETEC_1004 and ETEC_1001 and ETEC_1002 | -
NACtpp: Nicotinic acid uptake (periplasm) | Nicotinate [periplasm] → Nicotinate [cytosol] | several | - | - | -
MAN6Pt6_2pp: Mannose-6-phosphate transport via phosphate antiport (periplasm) | D-Mannose 6-phosphate [periplasm] + 2 Phosphate [cytosol] → D-Mannose 6-phosphate [cytosol] + 2 Phosphate [periplasm] | several | - | ETEC_3960 | -
NMNPtpp: NMN permease (periplasm) | NMN [periplasm] → NMN [cytosol] | several | - | ETEC_0755 | -
NMNt7pp: NMN transport via NMN glycohydrolase (periplasm) | H2O [cytosol] + NMN [periplasm] → H+ [cytosol] + Nicotinamide [cytosol] + Alpha-D-Ribose 5-phosphate [cytosol] | several | 3.2.2.14 | - | -
MANGLYCptspp: 2-O-alpha-mannosyl-D-glycerate transport via PEP:Pyr PTS (periplasm) | 2(alpha-D-Mannosyl)-D-glycerate [periplasm] + Phosphoenolpyruvate [cytosol] → 2(alpha-D-Mannosyl-6-phosphate)-D-glycerate [cytosol] + Pyruvate [cytosol] | several | - | ETEC_0741 and ETEC_2528 and ETEC_2529 | -
MANptspp: D-mannose transport via PEP:Pyr PTS (periplasm) | D-Mannose [periplasm] + Phosphoenolpyruvate [cytosol] → D-Mannose 6-phosphate [cytosol] + Pyruvate [cytosol] | several | - | ETEC_1849 and ETEC_1850 and ETEC_1851 and ETEC_2528 and ETEC_2529 | -
OROTt2_2pp: Orotate transport via proton symport (2 H) (periplasm) | 2 H+ [periplasm] + Orotate [periplasm] → 2 H+ [cytosol] + Orotate [cytosol] | several | - | ETEC_3774 | -
PA120abcpp: Phosphatidate transport via ABC system (n-C12:0, periplasm) | ATP [cytosol] + H2O [cytosol] + 1,2-didodecanoyl-sn-glycerol 3-phosphate [cytosol] → ADP [cytosol] + H+ [cytosol] + 1,2-didodecanoyl-sn-glycerol 3-phosphate [periplasm] + Phosphate [cytosol] | several | - | ETEC_0982 | -
PA140abcpp: Phosphatidate transport via ABC system (n-C14:0, periplasm) | ATP [cytosol] + H2O [cytosol] + 1,2-ditetradecanoyl-sn-glycerol 3-phosphate [cytosol] → ADP [cytosol] + H+ [cytosol] + 1,2-ditetradecanoyl-sn-glycerol 3-phosphate [periplasm] + Phosphate [cytosol] | several | - | ETEC_0982 | -
PA141abcpp: Phosphatidate transport via ABC system (n-C14:1, periplasm) | ATP [cytosol] + H2O [cytosol] + 1,2-ditetradec-7-enoyl-sn-glycerol 3-phosphate [cytosol] → ADP [cytosol] + H+ [cytosol] + 1,2-ditetradec-7-enoyl-sn-glycerol 3-phosphate [periplasm] + Phosphate [cytosol] | several | - | ETEC_0982 | -
PA160abcpp: Phosphatidate transport via ABC system (n-C16:0, periplasm) | ATP [cytosol] + H2O [cytosol] + 1,2-dihexadecanoyl-sn-glycerol 3-phosphate [cytosol] → ADP [cytosol] + H+ [cytosol] + 1,2-dihexadecanoyl-sn-glycerol 3-phosphate [periplasm] + Phosphate [cytosol] | several | - | ETEC_0982 | -
PA161abcpp: Phosphatidate transport via ABC system (n-C16:1, periplasm) | ATP [cytosol] + H2O [cytosol] + 1,2-dihexadec-9-enoyl-sn-glycerol 3-phosphate [cytosol] → ADP [cytosol] + H+ [cytosol] + 1,2-dihexadec-9-enoyl-sn-glycerol 3-phosphate [periplasm] + Phosphate [cytosol] | several | - | ETEC_0982 | -
PA180abcpp: Phosphatidate transport via ABC system (n-C18:0, periplasm) | ATP [cytosol] + H2O [cytosol] + 1,2-dioctadecanoyl-sn-glycerol 3-phosphate [cytosol] → ADP [cytosol] + H+ [cytosol] + 1,2-dioctadecanoyl-sn-glycerol 3-phosphate [periplasm] + Phosphate [cytosol] | several | - | ETEC_0982 | -
PA181abcpp: Phosphatidate transport via ABC system (n-C18:1, periplasm) | ATP [cytosol] + H2O [cytosol] + 1,2-dioctadec-11-enoyl-sn-glycerol 3-phosphate [cytosol] → ADP [cytosol] + H+ [cytosol] + 1,2-dioctadec-11-enoyl-sn-glycerol 3-phosphate [periplasm] + Phosphate [cytosol] | several | - | ETEC_0982 | -
PACALDt2rpp: Phenylacetaldehyde reversible transport via proton symport (periplasm) | H+ [periplasm] + Phenylacetaldehyde [periplasm] ⇌ H+ [cytosol] + Phenylacetaldehyde [cytosol] | several | - | - | -
PE120abcpp: Phosphatidylethanolamine transport via ABC system (n-C12:0, periplasm) | ATP [cytosol] + H2O [cytosol] + Phosphatidylethanolamine (didodecanoyl, n-C12:0) [cytosol] → ADP [cytosol] + H+ [cytosol] + Phosphatidylethanolamine (didodecanoyl, n-C12:0) [periplasm] + Phosphate [cytosol] | several | - | ETEC_0982 | -
PE140abcpp: Phosphatidylethanolamine transport via ABC system (n-C14:0, periplasm) | ATP [cytosol] + H2O [cytosol] + Phosphatidylethanolamine (ditetradecanoyl, n-C14:0) [cytosol] → ADP [cytosol] + H+ [cytosol] + Phosphatidylethanolamine (ditetradecanoyl, n-C14:0) [periplasm] + Phosphate [cytosol] | several | - | ETEC_0982 | -
PE141abcpp: Phosphatidylethanolamine transport via ABC system (n-C14:1, periplasm) | ATP [cytosol] + H2O [cytosol] + Phosphatidylethanolamine (ditetradec-7-enoyl, n-C14:1) [cytosol] → ADP [cytosol] + H+ [cytosol] + Phosphatidylethanolamine (ditetradec-7-enoyl, n-C14:1) [periplasm] + Phosphate [cytosol] | several | - | ETEC_0982 | -
PE160abcpp: Phosphatidylethanolamine transport via ABC system (n-C16:0, periplasm) | ATP [cytosol] + H2O [cytosol] + Phosphatidylethanolamine (dihexadecanoyl, n-C16:0) [cytosol] → ADP [cytosol] + H+ [cytosol] + Phosphatidylethanolamine (dihexadecanoyl, n-C16:0) [periplasm] + Phosphate [cytosol] | several | - | ETEC_0982 | -
PE161abcpp: Phosphatidylethanolamine transport via ABC system (n-C16:1, periplasm) | ATP [cytosol] + H2O [cytosol] + Phosphatidylethanolamine (dihexadec-9enoyl, n-C16:1) [cytosol] → ADP [cytosol] + H+ [cytosol] + Phosphatidylethanolamine (dihexadec-9enoyl, n-C16:1) [periplasm] + Phosphate [cytosol] | several | - | ETEC_0982 | -
PE180abcpp: Phosphatidylethanolamine transport via ABC system (n-C18:0, periplasm) | ATP [cytosol] + H2O [cytosol] + Phosphatidylethanolamine (dioctadecanoyl, n-C18:0) [cytosol] → ADP [cytosol] + H+ [cytosol] + Phosphatidylethanolamine (dioctadecanoyl, n-C18:0) [periplasm] + Phosphate [cytosol] | several | - | ETEC_0982 | -
PE181abcpp: Phosphatidylethanolamine transport via ABC system (n-C18:1, periplasm) | ATP [cytosol] + H2O [cytosol] + Phosphatidylethanolamine (dioctadec-11-enoyl, n-C18:1) [cytosol] → ADP [cytosol] + H+ [cytosol] + Phosphatidylethanolamine (dioctadec-11-enoyl, n-C18:1) [periplasm] + Phosphate [cytosol] | several | - | ETEC_0982 | -
PG120abcpp: Phosphatidylglycerol transport via ABC system (n-C12:0, periplasm) | ATP [cytosol] + H2O [cytosol] + Phosphatidylglycerol (didodecanoyl, n-C12:0) [cytosol] → ADP [cytosol] + H+ [cytosol] + Phosphatidylglycerol (didodecanoyl, n-C12:0) [periplasm] + Phosphate [cytosol] | several | - | ETEC_0982 | -
PG140abcpp: Phosphatidylglycerol transport via ABC system (n-C14:0, periplasm) | ATP [cytosol] + H2O [cytosol] + Phosphatidylglycerol (ditetradecanoyl, n-C14:0) [cytosol] → ADP [cytosol] + H+ [cytosol] + Phosphatidylglycerol (ditetradecanoyl, n-C14:0) [periplasm] + Phosphate [cytosol] | several | - | ETEC_0982 | -
PG141abcpp: Phosphatidylglycerol transport via ABC system (n-C14:1, periplasm) | ATP [cytosol] + H2O [cytosol] + Phosphatidylglycerol (ditetradec-7-enoyl, n-C14:1) [cytosol] → ADP [cytosol] + H+ [cytosol] + Phosphatidylglycerol (ditetradec-7-enoyl, n-C14:1) [periplasm] + Phosphate [cytosol] | several | - | ETEC_0982 | -
PG160abcpp: Phosphatidylglycerol transport via ABC system (n-C16:0, periplasm) | ATP [cytosol] + H2O [cytosol] + Phosphatidylglycerol (dihexadecanoyl, n-C16:0) [cytosol] → ADP [cytosol] + H+ [cytosol] + Phosphatidylglycerol (dihexadecanoyl, n-C16:0) [periplasm] + Phosphate [cytosol] | several | - | ETEC_0982 | -
PG161abcpp: Phosphatidylglycerol transport via ABC system (n-C16:1, periplasm) | ATP [cytosol] + H2O [cytosol] + Phosphatidylglycerol (dihexadec-9-enoyl, n-C16:1) [cytosol] → ADP [cytosol] + H+ [cytosol] + Phosphatidylglycerol (dihexadec-9-enoyl, n-C16:1) [periplasm] + Phosphate [cytosol] | several | - | ETEC_0982 | -
PG180abcpp: Phosphatidylglycerol transport via ABC system (n-C18:0, periplasm) | ATP [cytosol] + H2O [cytosol] + Phosphatidylglycerol (dioctadecanoyl, n-C18:0) [cytosol] → ADP [cytosol] + H+ [cytosol] + Phosphatidylglycerol (dioctadecanoyl, n-C18:0) [periplasm] + Phosphate [cytosol] | several | - | ETEC_0982 | -
PG181abcpp: Phosphatidylglycerol transport via ABC system (n-C18:1, periplasm) | ATP [cytosol] + H2O [cytosol] + Phosphatidylglycerol (dioctadec-11-enoyl, n-C18:1) [cytosol] → ADP [cytosol] + H+ [cytosol] + Phosphatidylglycerol (dioctadec-11-enoyl, n-C18:1) [periplasm] + Phosphate [cytosol] | several | - | ETEC_0982 | -
PHEMEabcpp: Protoheme transport via ABC system (periplasm) | ATP [cytosol] + H2O [cytosol] + Protoheme [cytosol] → ADP [cytosol] + H+ [cytosol] + Protoheme [periplasm] + Phosphate [cytosol] | several | 3.6.3.41 | ETEC_2335 and ETEC_2334 and ETEC_2333 and ETEC_2332 and ETEC_2331 | -
PGP120abcpp: Phosphatidylglycerophosphate transport via ABC system (n-C12:0, periplasm) | ATP [cytosol] + H2O [cytosol] + Phosphatidylglycerophosphate (didodecanoyl, n-C12:0) [cytosol] → ADP [cytosol] + H+ [cytosol] + Phosphatidylglycerophosphate (didodecanoyl, n-C12:0) [periplasm] + Phosphate [cytosol] | several | - | ETEC_0982 | -
PGP140abcpp: Phosphatidylglycerophosphate transport via ABC system (n-C14:0, periplasm) | ATP [cytosol] + H2O [cytosol] + Phosphatidylglycerophosphate (ditetradecanoyl, n-C14:0) [cytosol] → ADP [cytosol] + H+ [cytosol] + Phosphatidylglycerophosphate (ditetradecanoyl, n-C14:0) [periplasm] + Phosphate [cytosol] | several | - | ETEC_0982 | -
PGP141abcpp: Phosphatidylglycerophosphate transport via ABC system (n-C14:1, periplasm) | ATP [cytosol] + H2O [cytosol] + Phosphatidylglycerophosphate (ditetradec-7-enoyl, n-C14:1) [cytosol] → ADP [cytosol] + H+ [cytosol] + Phosphatidylglycerophosphate (ditetradec-7-enoyl, n-C14:1) [periplasm] + Phosphate [cytosol] | several | - | ETEC_0982 | -
PGP160abcpp: Phosphatidylglycerophosphate transport via ABC system (n-C16:0, periplasm) | ATP [cytosol] + H2O [cytosol] + Phosphatidylglycerophosphate (dihexadecanoyl, n-C16:0) [cytosol] → ADP [cytosol] + H+ [cytosol] + Phosphatidylglycerophosphate (dihexadecanoyl, n-C16:0) [periplasm] + Phosphate [cytosol] | several | - | ETEC_0982 | -
PGP161abcpp: Phosphatidylglycerophosphate transport via ABC system (n-C16:1, periplasm) | ATP [cytosol] + H2O [cytosol] + Phosphatidylglycerophosphate (dihexadec-9-enoyl, n-C16:1) [cytosol] → ADP [cytosol] + H+ [cytosol] + Phosphatidylglycerophosphate (dihexadec-9-enoyl, n-C16:1) [periplasm] + Phosphate [cytosol] | several | - | ETEC_0982 | -
PGP180abcpp: Phosphatidylglycerophosphate transport via ABC system (n-C18:0, periplasm) | ATP [cytosol] + H2O [cytosol] + Phosphatidylglycerophosphate (dioctadecanoyl, n-C18:0) [cytosol] → ADP [cytosol] + H+ [cytosol] + Phosphatidylglycerophosphate (dioctadecanoyl, n-C18:0) [periplasm] + Phosphate [cytosol] | several | - | ETEC_0982 | -
PGP181abcpp: Phosphatidylglycerophosphate transport via ABC system (n-C18:1, periplasm) | ATP [cytosol] + H2O [cytosol] + Phosphatidylglycerophosphate (dioctadec-11-enoyl, n-C18:1) [cytosol] → ADP [cytosol] + H+ [cytosol] + Phosphatidylglycerophosphate (dioctadec-11-enoyl, n-C18:1) [periplasm] + Phosphate [cytosol] | several | - | ETEC_0982 | -
PHEt2rpp: L-phenylalanine reversible transport via proton symport (periplasm) | H+ [periplasm] + L-Phenylalanine [periplasm] ⇌ H+ [cytosol] + L-Phenylalanine [cytosol] | several | - | ETEC_1544 or ETEC_0108 or ETEC_0604 | -
PNTOt4pp: Pantothenate sodium symporter (periplasm) | Sodium [periplasm] + (R)-Pantothenate [periplasm] → Sodium [cytosol] + (R)-Pantothenate [cytosol] | several | - | ETEC_3517 | -
PTRCabcpp: Putrescine transport via ABC system (periplasm) | ATP [cytosol] + H2O [cytosol] + Putrescine [periplasm] → ADP [cytosol] + H+ [cytosol] + Phosphate [cytosol] + Putrescine [cytosol] | several | 3.6.3.31 | (ETEC_0921 and ETEC_0922 and ETEC_0923 and ETEC_0924) or (ETEC_1250 and ETEC_1249 and ETEC_1189 and ETEC_1188) or (ETEC_1511 and ETEC_1512 and ETEC_1513 and ETEC_1514) | -
PTRCORNt7pp: Putrescine/ornithine antiporter (periplasm) | Ornithine [cytosol] + Putrescine [periplasm] ⇌ Ornithine [periplasm] + Putrescine [cytosol] | several | - | ETEC_0708 | -
ARGORNt7pp: Arginine/ornithine antiporter (periplasm) | L-Arginine [periplasm] + Ornithine [cytosol] ⇌ L-Arginine [cytosol] + Ornithine [periplasm] | several | - | ETEC_1639 | -
ARGAGMt7pp: Arginine/agmatine antiport (periplasm) | Agmatine [cytosol] + L-Arginine [periplasm] ⇌ Agmatine [periplasm] + L-Arginine [cytosol] | several | - | ETEC_4423 | -
ARGt3pp: L-arginine transport out via proton antiport (cytoplasm to periplasm) | L-Arginine [cytosol] + H+ [periplasm] → L-Arginine [periplasm] + H+ [cytosol] | several | - | ETEC_3115 | -
ARGabcpp: L-arginine transport via ABC system (periplasm) | L-Arginine [periplasm] + ATP [cytosol] + H2O [cytosol] → ADP [cytosol] + L-Arginine [cytosol] + H+ [cytosol] + Phosphate [cytosol] | several | 3.6.3.21 | (ETEC_2446 and ETEC_2443 and ETEC_2442 and ETEC_2444) or (ETEC_0930 and ETEC_0927 and ETEC_0928 and ETEC_0931 and ETEC_0929) | -
ORNabcpp: Ornithine transport via ABC system (periplasm) | ATP [cytosol] + H2O [cytosol] + Ornithine [periplasm] → ADP [cytosol] + H+ [cytosol] + Ornithine [cytosol] + Phosphate [cytosol] | several | 3.6.3.21 | ETEC_2446 and ETEC_2443 and ETEC_2442 and ETEC_2444 | -
PTRCt2pp: Putrescine transport in via proton symport | H+ [periplasm] + Putrescine [periplasm] → H+ [cytosol] + Putrescine [cytosol] | several | - | ETEC_1400 or ETEC_0708 | -
PYDAMtpp: Pyridoxamine import | Pyridoxamine [periplasm] → Pyridoxamine [cytosol] | several | - | - | -
PYDXNtpp: Pyridoxine import | Pyridoxine [periplasm] → Pyridoxine [cytosol] | several | - | - | -
PYDXtpp: Pyridoxal import | Pyridoxal [periplasm] → Pyridoxal [cytosol] | several | - | - | -
PPALtpp: Propanal transport via channel (periplasm) | Propanal [cytosol] ⇌ Propanal [periplasm] | several | - | - | -
RIBabcpp: D-ribose transport via ABC system (periplasm) | ATP [cytosol] + H2O [cytosol] + D-Ribose [periplasm] → ADP [cytosol] + H+ [cytosol] + Phosphate [cytosol] + D-Ribose [cytosol] | several | 3.6.3.17 | (ETEC_4579 and ytfQ and ETEC_4577 and ETEC_4578) or (ETEC_4040 and ETEC_4042 and ETEC_4041 and ETEC_4039) or (ETEC_4397 and ETEC_4398 and ETEC_4396) | -
PPAt4pp: Na+/Propionate symporter (periplasm) | Sodium [periplasm] + Propionate (n-C3:0) [periplasm] → Sodium [cytosol] + Propionate (n-C3:0) [cytosol] | several | - | ETEC_1084 | -
RMNtpp: L-rhamnose transport via proton symport (periplasm) | H+ [periplasm] + L-Rhamnose [periplasm] → H+ [cytosol] + L-Rhamnose [cytosol] | several | - | ETEC_4177 | -
QUIN2tpp: Quinate transport (periplasm) | Quinate [periplasm] ⇌ Quinate [cytosol] | several | - | - | -
SBTptspp: D-sorbitol transport via PEP:Pyr PTS (periplasm) | Phosphoenolpyruvate [cytosol] + D-Sorbitol [periplasm] → Pyruvate [cytosol] + D-Sorbitol 6-phosphate [cytosol] | several | - | ETEC_2528 and ETEC_2529 and ETEC_2893 and ETEC_2895 and ETEC_2894 | -
SERt2rpp: L-serine reversible transport via proton symport (periplasm) | H+ [periplasm] + L-Serine [periplasm] ⇌ H+ [cytosol] + L-Serine [cytosol] | several | - | ETEC_2986 or ETEC_3384 | -
SERt4pp: L-serine via sodium symport (periplasm) | Sodium [periplasm] + L-Serine [periplasm] → Sodium [cytosol] + L-Serine [cytosol] | several | - | ETEC_3359 | -
SKMt2pp: Shikimate transport in via proton symport (periplasm) | H+ [periplasm] + Shikimate [periplasm] → H+ [cytosol] + Shikimate [cytosol] | several | - | ETEC_2094 | -
SUCptspp: Sucrose transport via PEP:Pyr  (periplasm) | Phosphoenolpyruvate [cytosol] + Sucrose [periplasm] → Pyruvate [cytosol] + Sucrose 6-phosphate [cytosol] | several | - | ETEC_2530 and ETEC_2542 and ETEC_2528 and ETEC_2529 | -
SULFACabcpp: Sulfoacetate transport via ABC system (periplasm) | ATP [cytosol] + H2O [cytosol] + Sulfoacetate [periplasm] → ADP [cytosol] + H+ [cytosol] + Phosphate [cytosol] + Sulfoacetate [cytosol] | several | - | ETEC_1004 and ETEC_1001 and ETEC_1002 | -
THMDt2pp_copy1: Thymidine transport in via proton symport (periplasm) | H+ [periplasm] + Thymidine [periplasm] → H+ [cytosol] + Thymidine [cytosol] | several | - | ETEC_2511 or ETEC_3154 | -
THMDt2pp_copy2: Thymidine transport in via proton symport (periplasm) | H+ [periplasm] + Thymidine [periplasm] ⇌ H+ [cytosol] + Thymidine [cytosol] | several | - | ETEC_2518 | -
THMabcpp: Thiamine transport via ABC system (periplasm) | ATP [cytosol] + H2O [cytosol] + Thiamin [periplasm] → ADP [cytosol] + H+ [cytosol] + Phosphate [cytosol] + Thiamin [cytosol] | several | - | ETEC_0067 and ETEC_0066 and ETEC_0065 | -
TARTt2_3pp: D-tartrate transport via proton symport (3 H) (periplasm) | 3 H+ [periplasm] + D-tartrate [periplasm] → 3 H+ [cytosol] + D-tartrate [cytosol] | several | - | ETEC_4433 | -
TAURabcpp: Taurine transport via ABC system (periplasm) | ATP [cytosol] + H2O [cytosol] + Taurine [periplasm] → ADP [cytosol] + H+ [cytosol] + Phosphate [cytosol] + Taurine [cytosol] | several | 3.6.3.36 | ETEC_0419 and ETEC_0420 and ETEC_0421 | -
TDSR1: Thiol:disulfide reductase (DsbC) | Protein disulfide isomerase II (oxidized) [periplasm] + Fused thiol:disulfide interchange protein (reduced) [cytosol] → Protein disulfide isomerase II (reduced) [periplasm] + Fused thiol:disulfide interchange protein (oxidized) [cytosol] | several | - | ETEC_3086 and ETEC_4483 | -
TDSR2: Thiol:disulfide reductase (DsbG) | Fused thiol:disulfide interchange protein (reduced) [cytosol] + Periplasmic disulfide isomerase/thiol-disulphide oxidase (oxidized) [periplasm] → Fused thiol:disulfide interchange protein (oxidized) [cytosol] + Periplasmic disulfide isomerase/thiol-disulphide oxidase (reduced) [periplasm] | several | - | ETEC_4483 and ETEC_0634 | -
THYMt3pp: Thymine transport out via proton antiport (periplasm) | H+ [periplasm] + Thymine [cytosol] → H+ [cytosol] + Thymine [periplasm] | several | - | - | -
TRPt2rpp: L-tryptophan reversible transport via proton symport (periplasm) | H+ [periplasm] + L-Tryptophan [periplasm] ⇌ H+ [cytosol] + L-Tryptophan [cytosol] | several | - | ETEC_3428 or ETEC_4000 or ETEC_1544 or ETEC_0108 | -
PPPNt2rpp: 3-phenylpropionate transport via proton symport, reversible (periplasm) | H+ [periplasm] + Phenylpropanoate [periplasm] ⇌ H+ [cytosol] + Phenylpropanoate [cytosol] | several | - | ETEC_2693 | -
TYRt2rpp: L-tyrosine reversible transport via proton symport (periplasm) | H+ [periplasm] + L-Tyrosine [periplasm] ⇌ H+ [cytosol] + L-Tyrosine [cytosol] | several | - | ETEC_1544 or ETEC_1937 or ETEC_0108 or ETEC_0604 | -
TREptspp: Trehalose transport via PEP:Pyr PTS (periplasm) | Phosphoenolpyruvate [cytosol] + Trehalose [periplasm] → Pyruvate [cytosol] + Alpha,alpha'-Trehalose 6-phosphate [cytosol] | several | 2.7.1.69 | ETEC_2530 and ETEC_2528 and ETEC_2529 and ETEC_4588 | -
URAt2pp_copy1: Uracil transport in via proton symport (periplasm) | H+ [periplasm] + Uracil [periplasm] → H+ [cytosol] + Uracil [cytosol] | several | - | ETEC_2602 | -
URAt2pp_copy2: Uracil transport in via proton symport (periplasm) | H+ [periplasm] + Uracil [periplasm] ⇌ H+ [cytosol] + Uracil [cytosol] | several | - | ETEC_1075 | -
UREAtpp: Urea transport via facilitate diffusion (periplasm) | Urea [periplasm] ⇌ Urea [cytosol] | several | - | ETEC_4196 | -
URIt2pp_copy1: Uridine transport in via proton symport (periplasm) | H+ [periplasm] + Uridine [periplasm] → H+ [cytosol] + Uridine [cytosol] | several | - | ETEC_2511 or ETEC_3154 | -
URIt2pp_copy2: Uridine transport in via proton symport (periplasm) | H+ [periplasm] + Uridine [periplasm] ⇌ H+ [cytosol] + Uridine [cytosol] | several | - | ETEC_2518 | -
VALabcpp: L-valine transport via ABC system (periplasm) | ATP [cytosol] + H2O [cytosol] + L-Valine [periplasm] → ADP [cytosol] + H+ [cytosol] + Phosphate [cytosol] + L-Valine [cytosol] | several | - | ETEC_3700 and ETEC_3701 and ETEC_3703 and ETEC_3706 and ETEC_3702 | -
VALt2rpp: L-valine reversible transport via proton symport (periplasm) | H+ [periplasm] + L-Valine [periplasm] ⇌ H+ [cytosol] + L-Valine [cytosol] | several | - | ETEC_0454 or (ETEC_2879 and ETEC_2878) | -
PROGLYabcpp: L-Prolinylglycine (Pro-Gly) transport via ABC system (periplasm) | ATP [cytosol] + H2O [cytosol] + L-Prolinylglycine [periplasm] → ADP [cytosol] + H+ [cytosol] + Phosphate [cytosol] + L-Prolinylglycine [cytosol] | several | - | ETEC_3789 and ETEC_3788 and ETEC_3787 and ETEC_3786 and ETEC_3785 | -
XANt2pp: Xanthine transport in via proton symport (periplasm) | H+ [periplasm] + Xanthine [periplasm] → H+ [cytosol] + Xanthine [cytosol] | several | - | ETEC_3895 or ETEC_3076 | -
XANtpp: Xanthine reversible transport (periplasm) | Xanthine [periplasm] ⇌ Xanthine [cytosol] | several | - | - | -
PROabcpp: L-proline transport via ABC system (periplasm) | ATP [cytosol] + H2O [cytosol] + L-Proline [periplasm] → ADP [cytosol] + H+ [cytosol] + Phosphate [cytosol] + L-Proline [cytosol] | several | - | ETEC_2874 and ETEC_2875 and ETEC_2876 | -
PROt2rpp: L-proline reversible transport via proton symport (periplasm) | H+ [periplasm] + L-Proline [periplasm] ⇌ H+ [cytosol] + L-Proline [cytosol] | several | - | ETEC_4419 | -
XTSNt2rpp: Xanthosine transport via proton symport (periplasm) | H+ [periplasm] + Xanthosine [periplasm] ⇌ H+ [cytosol] + Xanthosine [cytosol] | several | - | ETEC_2518 | -
XYLUt2pp: L-xylulose transport in via proton symport (periplasm) | H+ [periplasm] + L-Xylulose [periplasm] → H+ [cytosol] + L-Xylulose [cytosol] | several | - | ETEC_3820 and ETEC_3821 and ETEC_3822 | -
XYLabcpp: D-xylose transport via ABC system (periplasm) | ATP [cytosol] + H2O [cytosol] + D-Xylose [periplasm] → ADP [cytosol] + H+ [cytosol] + Phosphate [cytosol] + D-Xylose [cytosol] | several | - | xylF and ETEC_3810 and ETEC_3811 | -
XYLt2pp: D-xylose transport in via proton symport (periplasm) | H+ [periplasm] + D-Xylose [periplasm] → H+ [cytosol] + D-Xylose [cytosol] | several | - | ETEC_4286 | -
PROt4pp: Na+/Proline-L symporter (periplasm) | Sodium [periplasm] + L-Proline [periplasm] → Sodium [cytosol] + L-Proline [cytosol] | several | - | ETEC_1084 | -
PSCLYSt2pp: Psicoselysine transport via proton symport (periplasm) | H+ [periplasm] + Psicoselysine [periplasm] → H+ [cytosol] + Psicoselysine [cytosol] | several | - | ETEC_3621 | -
DXYLUDtpp: 1-deoxy-d-xyluose transport | 1-deoxy-D-xylulose [periplasm] + H+ [periplasm] → 1-deoxy-D-xylulose [cytosol] + H+ [cytosol] | several | - | - | -
4HTHRtrpp: 4-hydroxy-L-threonine transport | 4-Hydroxy-L-threonine [periplasm] + H+ [periplasm] ⇌ 4-Hydroxy-L-threonine [cytosol] + H+ [cytosol] | several | - | ETEC_3384 | -
ACGALptspp: N-Acetyl-D-galactosamine transport via PEP:Pyr PTS  (periplasm) | N-Acetyl-D-galactosamine [periplasm] + Phosphoenolpyruvate [cytosol] → N Acetyl D galactosamine 6 phosphate [cytosol] + Pyruvate [cytosol] | several | - | ETEC_3399 and ETEC_3400 and ETEC_3401 and agaF and ETEC_3402 | -
ARBabcpp: L-arabinose transport via ABC system (periplasm) | L-Arabinose [periplasm] + ATP [cytosol] + H2O [cytosol] → ADP [cytosol] + L-Arabinose [cytosol] + H+ [cytosol] + Phosphate [cytosol] | several | 3.6.3.17 | ETEC_1931 and ETEC_1930 and ETEC_1929 | -
ARBt2rpp: L-arabinose transport via proton symport (periplasm) | L-Arabinose [periplasm] + H+ [periplasm] ⇌ L-Arabinose [cytosol] + H+ [cytosol] | several | - | ETEC_3028 | -
ARBt3ipp: L-arabinose transport via proton antiport (periplasm) | L-Arabinose [cytosol] + H+ [periplasm] → L-Arabinose [periplasm] + H+ [cytosol] | several | - | ETEC_1598 | -
CRNDabcpp: D-carnitine transport via ABC system (periplasm) | ATP [cytosol] + D-Carnitine [periplasm] + H2O [cytosol] → ADP [cytosol] + D-Carnitine [cytosol] + H+ [cytosol] + Phosphate [cytosol] | several | - | ETEC_2874 and ETEC_2875 and ETEC_2876 | -
CRNDt2rpp: D-carnitine outward transport (H+ antiport) | D-Carnitine [periplasm] + H+ [periplasm] ⇌ D-Carnitine [cytosol] + H+ [cytosol] | several | - | ETEC_4419 | -
CRNt8pp: L-carnitine/D-carnitine antiporter (periplasm) | D-Carnitine [cytosol] + L-Carnitine [periplasm] → D-Carnitine [periplasm] + L-Carnitine [cytosol] | several | - | ETEC_0040 | -
CITt3pp: Citrate transport out via proton antiport (periplasm) | Citrate [cytosol] + H+ [periplasm] → Citrate [periplasm] + H+ [cytosol] | several | - | - | -
CITt7pp: Citrate transport via succinate antiport (periplasm) | Citrate [periplasm] + Succinate [cytosol] → Citrate [cytosol] + Succinate [periplasm] | several | - | ETEC_0641 | -
SUCCt2_2pp: Succinate transport via proton symport (2 H) (periplasm) | 2 H+ [periplasm] + Succinate [periplasm] → 2 H+ [cytosol] + Succinate [cytosol] | several | - | ETEC_3774 | -
SUCASPtpp: Succinate:aspartate antiporter (periplasm) | L-Aspartate [periplasm] + Succinate [cytosol] → L-Aspartate [cytosol] + Succinate [periplasm] | several | - | ETEC_4485 or ETEC_4433 or ETEC_0650 | - Closed in the default model.
SUCCt2_3pp: Succintate transport via proton symport (3 H) (periplasm) | 3 H+ [periplasm] + Succinate [periplasm] → 3 H+ [cytosol] + Succinate [cytosol] | several | - | ETEC_4433 or ETEC_4485 | -
SUCCt3pp: Succinate transport out via proton antiport (periplasm) | H+ [periplasm] + Succinate [cytosol] → H+ [cytosol] + Succinate [periplasm] | several | - | - | -
TARTRt7pp: Tartrate/succinate antiporter (periplasm) | Succinate [cytosol] + L-tartrate [periplasm] ⇌ Succinate [periplasm] + L-tartrate [cytosol] | several | - | ETEC_3334 | -
SUCFUMtpp: Succinate:fumarate antiporter (periplasm) | Fumarate [periplasm] + Succinate [cytosol] → Fumarate [cytosol] + Succinate [periplasm] | several | - | ETEC_4433 or ETEC_0650 or ETEC_4485 | - Closed in the default model.
SUCMALtpp: Succinate:malate antiporter (periplasm) | L-Malate [periplasm] + Succinate [cytosol] → L-Malate [cytosol] + Succinate [periplasm] | several | - | ETEC_4485 or ETEC_4433 or ETEC_0650 | - Closed in the default model.
MALt3pp: L-malate transport out via proton antiport (periplasm) | H+ [periplasm] + L-Malate [cytosol] → H+ [cytosol] + L-Malate [periplasm] | several | - | - | -
MALt2_2pp: Malate transport via proton symport (2 H) (periplasm) | 2 H+ [periplasm] + L-Malate [periplasm] → 2 H+ [cytosol] + L-Malate [cytosol] | several | - | ETEC_3774 | -
MALt2_3pp: Malate transport via proton symport (3 H) (periplasm) | 3 H+ [periplasm] + L-Malate [periplasm] → 3 H+ [cytosol] + L-Malate [cytosol] | several | - | ETEC_4433 or ETEC_4485 | -
SUCTARTtpp: Succinate:D-tartrate antiporter (periplasm) | Succinate [cytosol] + D-tartrate [periplasm] → Succinate [periplasm] + D-tartrate [cytosol] | several | - | ETEC_4433 | - Closed in the default model.
CYSabc2pp: L-cysteine export via ABC system (cytoplasm to periplasm) | ATP [cytosol] + L-Cysteine [cytosol] + H2O [cytosol] → ADP [cytosol] + L-Cysteine [periplasm] + H+ [cytosol] + Phosphate [cytosol] | several | 3.6.3.21 | ETEC_0954 and ETEC_0955 | -
CYSabcpp: L-cysteine uptake via ABC system (periplasm) | ATP [cytosol] + L-Cysteine [periplasm] + H2O [cytosol] → ADP [cytosol] + L-Cysteine [cytosol] + H+ [cytosol] + Phosphate [cytosol] | several | 3.6.3.21 | - | -
CYStpp: L-cysteine export via facilitated transport | L-Cysteine [cytosol] → L-Cysteine [periplasm] | several | - | ETEC_2791 or ETEC_1603 | -
CADVtpp: Lysine/Cadaverine antiporter (periplasm) | 1,5-Diaminopentane [cytosol] + H+ [periplasm] + L-Lysine [periplasm] → 1,5-Diaminopentane [periplasm] + H+ [cytosol] + L-Lysine [cytosol] | several | - | ETEC_4443 | -
LYSt3pp: L-lysine transport out via proton antiport (cytoplasm to periplasm) | H+ [periplasm] + L-Lysine [cytosol] → H+ [cytosol] + L-Lysine [periplasm] | several | - | ETEC_3115 | -
LYSabcpp: L-lysine transport via ABC system (periplasm) | ATP [cytosol] + H2O [cytosol] + L-Lysine [periplasm] → ADP [cytosol] + H+ [cytosol] + L-Lysine [cytosol] + Phosphate [cytosol] | several | 3.6.3.21 | ETEC_2446 and ETEC_2443 and ETEC_2442 and ETEC_2444 | -
LYSt2pp: L-lysine transport in via proton symport (periplasm) | H+ [periplasm] + L-Lysine [periplasm] → H+ [cytosol] + L-Lysine [cytosol] | several | - | ETEC_2291 | -
FORt2pp: Formate transport via proton symport (uptake only, periplasm) | Formate [periplasm] + H+ [periplasm] → Formate [cytosol] + H+ [cytosol] | several | - | ETEC_0972 or ETEC_2597 | -
FORtppi: Formate transport via diffusion (cytoplasm to periplasm) | Formate [cytosol] → Formate [periplasm] | several | - | ETEC_0972 or ETEC_2597 | -
GTHRDabc2pp: Glutathione export via ABC system (cytoplasm to periplasm) | ATP [cytosol] + Reduced glutathione [cytosol] + H2O [cytosol] → ADP [cytosol] + Reduced glutathione [periplasm] + H+ [cytosol] + Phosphate [cytosol] | several | - | ETEC_0954 and ETEC_0955 | -
GTHRDabcpp: Reduced glutathione via ABC system (periplasm) | ATP [cytosol] + Reduced glutathione [periplasm] + H2O [cytosol] → ADP [cytosol] + Reduced glutathione [cytosol] + H+ [cytosol] + Phosphate [cytosol] | several | - | ETEC_0896 and ETEC_0897 and ETEC_0898 and ETEC_0899 | -
LCTSt3ipp: Lactose transport via proton aniport (periplasm) | H+ [periplasm] + Lactose [cytosol] → H+ [cytosol] + Lactose [periplasm] | several | - | ETEC_2306 or ETEC_0069 or ETEC_1598 | -
LCTStpp: Lactose transport via proton symport (periplasm) | H+ [periplasm] + Lactose [periplasm] ⇌ H+ [cytosol] + Lactose [cytosol] | several | - | ETEC_0399 | -
MELIBt2pp: Melibiose transport in via symport (periplasm) | H+ [periplasm] + Melibiose [periplasm] → H+ [cytosol] + Melibiose [cytosol] | several | - | ETEC_4430 | -
MELIBt3ipp: Melibiose transport in via antiport (periplasm) | H+ [periplasm] + Melibiose [cytosol] → H+ [cytosol] + Melibiose [periplasm] | several | - | ETEC_1598 | -
SPMDabcpp: Spermidine transport via ABC system (periplasm) | ATP [cytosol] + H2O [cytosol] + Spermidine [periplasm] → ADP [cytosol] + H+ [cytosol] + Phosphate [cytosol] + Spermidine [cytosol] | several | 3.6.3.31 | (ETEC_1250 and ETEC_1249 and ETEC_1189 and ETEC_1188) or (ETEC_1511 and ETEC_1512 and ETEC_1513 and ETEC_1514) | -
SPMDt3pp: Spermidine transport out via proton antiport (periplasm) | H+ [periplasm] + Spermidine [cytosol] → H+ [cytosol] + Spermidine [periplasm] | several | - | ETEC_1633 and ETEC_1634 | -
THRabcpp: L-threonine transport via ABC system (periplasm) | ATP [cytosol] + H2O [cytosol] + L-Threonine [periplasm] → ADP [cytosol] + H+ [cytosol] + Phosphate [cytosol] + L-Threonine [cytosol] | several | - | ETEC_3700 and ETEC_3701 and ETEC_3703 and ETEC_3706 and ETEC_3702 | -
THRt2pp: L-threonine efflux transport via proton antiport (periplasm) | H+ [periplasm] + L-Threonine [cytosol] → H+ [cytosol] + L-Threonine [periplasm] | several | - | ETEC_0880 or ETEC_4101 | -
THRt2rpp: L-threonine reversible transport via proton symport (periplasm) | H+ [periplasm] + L-Threonine [periplasm] ⇌ H+ [cytosol] + L-Threonine [cytosol] | several | - | ETEC_3384 | -
THRt4pp: L-threonine  via sodium symport (periplasm) | Sodium [periplasm] + L-Threonine [periplasm] → Sodium [cytosol] + L-Threonine [cytosol] | several | - | ETEC_3359 | -
DARBt3ipp: D-arabinose transport via proton antiport (periplasm) | D Arabinose [cytosol] + H+ [periplasm] → D Arabinose [periplasm] + H+ [cytosol] | several | - | ETEC_1598 | -
DARBt2rpp: D-arabinose transport via proton symport (periplasm) | D Arabinose [periplasm] + H+ [periplasm] ⇌ D Arabinose [cytosol] + H+ [cytosol] | several | - | ETEC_3028 | -
DARBabcpp: D-arabinose transport via ABC system (periplasm) | D Arabinose [periplasm] + ATP [cytosol] + H2O [cytosol] → ADP [cytosol] + D Arabinose [cytosol] + H+ [cytosol] + Phosphate [cytosol] | several | - | ETEC_1931 and ETEC_1930 and ETEC_1929 | -